Curated chemical-gene interactions, Comparative Toxicogenomics Database
Organism: Mus musculus

The compound results in increased expression of protein:
- Casp1, Fadd, Il18, Il1b, Nlrp3, Ripk2 (PMID 33236894)
- Bax, Mcu (PMID 37506855)
- S100b (PMID 28193520)

The compound results in increased cleavage of protein:
- Casp3 (PMID 37506855)

The compound results in decreased expression of mRNA:
- Cdk1 (PMID 32598336)

Interactions in context:
- ABCB1A gene mutant form affects the susceptibility to the compound (PMID 28193520)
- ABCB1A gene mutant form promotes the reaction [the compound results in increased expression of S100B protein] (PMID 28193520)
- ABCB1A gene mutant form results in decreased metabolism of and results in increased abundance of the compound (PMID 28193520)
- [the compound co-treated with Ruthenium Red] results in increased expression of BAX protein (PMID 37506855)
- [the compound co-treated with Spermine] results in increased expression of BAX protein (PMID 37506855)
- [the compound co-treated with Ruthenium Red] results in increased cleavage of CASP3 protein (PMID 37506855)
- [the compound co-treated with Spermine] results in increased cleavage of CASP3 protein (PMID 37506855)
- [the compound co-treated with Ruthenium Red] results in increased expression of MCU protein (PMID 37506855)
- [the compound co-treated with Spermine] results in increased expression of MCU protein (PMID 37506855)

Effects on cell and tissue processes:
- the compound affects ATP metabolic process, in Hippocampus, Neurons, Cell Line (PMID 37506855)
- [the compound affects ATP metabolic process] which results in decreased abundance of Adenosine Triphosphate, in Hippocampus, Neurons, Cell Line (PMID 37506855)
- [the compound co-treated with Ruthenium Red] affects ATP metabolic process, in Hippocampus, Neurons, Cell Line (PMID 37506855)
- [[the compound co-treated with Ruthenium Red] affects ATP metabolic process] which results in decreased abundance of Adenosine Triphosphate, in Hippocampus, Neurons, Cell Line (PMID 37506855)
- [the compound co-treated with Spermine] affects ATP metabolic process, in Hippocampus, Neurons, Cell Line (PMID 37506855)
- [[the compound co-treated with Spermine] affects ATP metabolic process] which results in decreased abundance of Adenosine Triphosphate, in Hippocampus, Neurons, Cell Line (PMID 37506855)
- ABCB1A gene mutant form promotes the reaction [the compound results in decreased behavioral response to acetic acid induced pain] (PMID 28193520)
- the compound results in decreased behavioral response to acetic acid induced pain (PMID 28193520)
- the compound affects cellular calcium ion homeostasis, in Hippocampus, Neurons, Cell Line, Mitochondria (PMID 37506855)
- [the compound affects cellular calcium ion homeostasis] which results in increased abundance of Calcium, in Hippocampus, Neurons, Cell Line, Mitochondria (PMID 37506855)
- [the compound co-treated with Spermine] affects cellular calcium ion homeostasis, in Hippocampus, Neurons, Cell Line, Mitochondria (PMID 37506855)
- [[the compound co-treated with Spermine] affects cellular calcium ion homeostasis] which results in increased abundance of Calcium, in Hippocampus, Neurons, Cell Line, Mitochondria (PMID 37506855)
- the compound results in decreased cellular metabolic process, in Hippocampus, Neurons, Cell Line (PMID 37506855)
- [Ruthenium Red co-treated with the compound] results in increased cellular metabolic process, in Hippocampus, Neurons, Cell Line (PMID 37506855)
- [Spermine co-treated with the compound] results in decreased cellular metabolic process, in Hippocampus, Neurons, Cell Line (PMID 37506855)
- the compound affects regulation of mitochondrial membrane potential, in Hippocampus, Neurons, Cell Line, Mitochondria (PMID 37506855)
- [the compound co-treated with Ruthenium Red] affects regulation of mitochondrial membrane potential, in Hippocampus, Neurons, Cell Line, Mitochondria (PMID 37506855)
- [the compound co-treated with Spermine] affects regulation of mitochondrial membrane potential, in Hippocampus, Neurons, Cell Line, Mitochondria (PMID 37506855)

Compound: Aconitine (MeSH D000157)
